Ortholog: partner of bursicon
KEGG ortholog K27890
Symbol: PBURS

## Genes in model organisms
Drosophila melanogaster (fruit fly): Pburs
